GOT1 (Homo sapiens): relations recorded in HumanCyc
These relations were computed from reaction records, so a cited paper may support only one of the underlying steps.

GOT1 catalyses a step that follows the step catalysed by AADAT [PMID 7460273, 12126930, 18620547, 27827456]; AASS [PMID 235294, 1169916, 7460273, 10775527, 27827456]; ABAT [PMID 3346220, 7113743, 7460273, 7851425, 11238307, 27827456]; ACLY [PMID 2225456, 2295639, 6930651, 7460273, 22718913]; ACY3 [PMID 2225456, 6930651, 7460273, 8252036]; ALDH4A1 [PMID 3944130, 7460273, 8621661, 22516612, 27827456]; ASNS [PMID 2225456, 2564390, 2886907, 3346220, 6930651, 7113743 and 3 more]; ASPA [PMID 2241899, 7460273, 16669630, 17027983, 17194761, 18280251 and 1 more]; ASPDH [PMID 7460273]; BCAT1 [PMID 2225456, 3346220, 6930651, 6933702, 7113743, 7460273 and 4 more]; BCAT2 [PMID 6933702, 7460273, 11170829, 27827456]; CAD [PMID 19472, 2225456, 2565865, 3346220, 6930651, 7113743 and 4 more]; CNDP2 [PMID 7113743, 19346245]; CTPS1 [PMID 7460273, 16179339, 27827456]; CTPS2 [PMID 2225456, 3346220, 6930651, 7113743, 7460273, 10899599 and 3 more]; D2HGDH [PMID 3346220, 7113743, 7460273, 15070399]; FTCD [PMID 2225456, 3346220, 6930651, 7113743, 7460273, 12815595 and 2 more]; GFPT1 [PMID 1460020, 2225456, 3346220, 6930651, 7113743, 7460273 and 4 more]; GFPT2 [PMID 1460020, 2225456, 3346220, 6930651, 7113743, 7460273 and 4 more]; GGT5 [PMID 7460273, 21447318, 27827456]; GLS [PMID 7460273, 10719215, 27827456]; GLS2 [PMID 7460273, 17267261, 27827456]; GMPS [PMID 2225456, 3346220, 6930651, 7113743, 7460273, 8089153 and 2 more]; GOT2 [PMID 7460273, 17442055, 21998747, 27827456]; GPT [PMID 1931970, 2225456, 2241899, 3346220, 6930651, 7113743 and 9 more].
GOT1 catalyses a step that follows the step catalysed by GPT2 [PMID 2225456, 3346220, 6930651, 7113743, 7460273, 9866202 and 5 more]; IDH1 [PMID 319948, 894284, 2225456, 2241899, 3003502, 3346220 and 11 more]; IDH2 [PMID 11969, 319948, 894284, 2225456, 3003502, 3346220 and 7 more]; KYAT1 [PMID 2225456, 3346220, 6930651, 7113743, 7460273, 8908429 and 8 more]; KYAT3 [PMID 7460273, 27827456]; L2HGDH [PMID 3346220, 7113743, 7460273]; NADSYN1 [PMID 2225456, 3346220, 6930651, 7113743, 7460273, 12547821 and 2 more]; OPLAH [PMID 2225456, 3346220, 6930651, 7113743, 7460273, 9751079 and 3 more]; PCYOX1 [PMID 7113743]; PFAS [PMID 7460273, 8110788, 27827456]; PPAT [PMID 2225456, 3346220, 6930651, 7113743, 7460273, 8106516 and 4 more]; PSAT1 [PMID 2225456, 2241899, 3346220, 6930651, 7113743, 7460273 and 5 more]; SDS [PMID 18342636, 27827456]; SDSL [PMID 18342636, 27827456]; SLC1A1 [PMID 2225456, 3346220, 6930651, 7113743, 7460273, 7914198 and 3 more]; SLC1A2 [PMID 2225456, 3346220, 6930651, 7113743, 7460273, 7521911 and 3 more]; SLC1A3 [PMID 7460273, 27827456]; SLC1A4 [PMID 2225456, 3346220, 6930651, 7113743, 11824937, 14502423 and 2 more]; SLC1A6 [PMID 2225456, 3346220, 6930651, 7113743, 7460273, 14530974 and 2 more]; TAT [PMID 6128088, 7460273, 7999802, 27827456].
GOT1 catalyses a step that precedes the step catalysed by AADAT [PMID 7460273, 12126930, 18620547, 27827456]; AASS [PMID 235294, 1169916, 7460273, 10775527, 27827456]; ABAT [PMID 3346220, 7113743, 7460273, 7851425, 11238307, 27827456]; ADHFE1 [PMID 7460273, 27827456]; ADSS1 [PMID 7460273, 15786719]; ADSS2 [PMID 1592113, 2004783, 2225456, 6930651, 7460273]; ALKBH1 [PMID 7460273, 27827456]; ALKBH3 [PMID 7460273, 27827456]; ALKBH4 [PMID 7460273, 27827456]; ALKBH5 [PMID 7460273, 27827456]; ALKBH7 [PMID 7460273, 27827456]; ASNS [PMID 2225456, 2564390, 2886907, 6930651, 7460273]; ASPDH [PMID 7460273]; ASPH [PMID 7460273, 27827456]; ASS1 [PMID 518841, 6766737, 7460273]; BBOX1 [PMID 2225456, 3346220, 6930651, 7113743, 7460273, 9753662 and 2 more]; BCAT1 [PMID 2225456, 3346220, 6930651, 6933702, 7113743, 7460273 and 4 more]; BCAT2 [PMID 6933702, 7460273, 11170829, 27827456]; CAD [PMID 19472, 2225456, 2565865, 6930651, 7460273, 8619816]; DARS1 [PMID 2241899, 7460273, 8188258, 11443076, 11714285, 30365304]; DARS2 [PMID 7460273]; EARS2 [PMID 3346220, 7113743, 7460273]; EPRS1 [PMID 2241899, 3346220, 7113743, 7460273, 8188258, 11443076 and 2 more]; FPGS [PMID 1409616, 2225456, 2241899, 3346220, 6930651, 7113743 and 6 more]; FTO [PMID 7460273, 27827456].
GOT1 catalyses a step that precedes the step catalysed by GAD1 [PMID 1924293, 2225456, 2241899, 3346220, 6930651, 7113743 and 9 more]; GAD2 [PMID 1924293, 2225456, 2241899, 3346220, 6930651, 7113743 and 9 more]; GLUL [PMID 2225456, 2241899, 3346220, 6930651, 7113743, 7460273 and 8 more]; GOT2 [PMID 7460273, 17442055, 21998747, 27827456]; GPT [PMID 1931970, 2225456, 2241899, 3346220, 6930651, 7113743 and 9 more]; GPT2 [PMID 2225456, 3346220, 6930651, 7113743, 7460273, 9866202 and 5 more]; JMJD7 [PMID 7460273, 27827456, 29915238]; KDM3A [PMID 7460273, 16603237, 27337104, 27827456]; KDM5C [PMID 7460273, 27337104, 27827456]; KDM6B [PMID 7460273, 27337104, 27827456]; KDM8 [PMID 7460273, 27827456]; KYAT1 [PMID 2225456, 3346220, 6930651, 7113743, 7460273, 8908429 and 8 more]; KYAT3 [PMID 7460273, 27827456]; NAGS [PMID 3346220, 7113743, 7126172, 7460273]; PAICS [PMID 2225456, 2253271, 6930651, 7460273]; PCK1 [PMID 2225456, 2241899, 2981716, 6930651, 7460273, 8325643 and 6 more]; PCK2 [PMID 7460273]; PHYH [PMID 7460273, 8954107, 9565335, 10767344, 21683154, 27827456]; PSAT1 [PMID 2225456, 2241899, 3346220, 6930651, 7113743, 7460273 and 5 more]; RIMKLA [PMID 2241899, 3346220, 7113743, 7460273, 20657015, 21454531 and 2 more]; RIOX1 [PMID 7460273, 23103944, 27827456]; RIOX2 [PMID 7460273, 23103944, 27827456]; SLC17A6 [PMID 2225456, 2241899, 3346220, 6930651, 7113743, 7460273 and 9 more]; SLC17A7 [PMID 2225456, 2241899, 3346220, 6930651, 7113743, 7460273 and 11 more]; SLC17A8 [PMID 2225456, 2241899, 3346220, 6930651, 7113743, 7460273 and 10 more].
GOT1 catalyses a step that precedes the step catalysed by SLC3A2 [PMID 200, 2225456, 2241899, 3346220, 6930651, 7113743 and 13 more]; SLC7A11 [PMID 2225456, 2241899, 3346220, 6930651, 7113743, 7358676 and 7 more]; TAT [PMID 6128088, 7460273, 7999802, 27827456]; TET1 [PMID 7460273, 20639862, 21817016, 27827456]; TMLHE [PMID 627563, 2225456, 3346220, 6930651, 7113743, 7460273 and 4 more]; TYW5 [PMID 7460273, 20972222, 27827456].